UDP-α-D-glucuronate biosynthesis (from UDP-glucose)

Source: MetaCyc pathway diagram

Processes:
1. UDP-α-D-glucose + 2 NAD+ + H2O => UDP-α-D-glucuronate + 3 H+ + 2 NADH
   catalysed by: UDPGDH; Ugd; TuaD; UDP-glucose dehydrogenase (inhibited by NADH, p-chloromercuribenzoate, UDP-α-D-xylose, UDP-α-D-glucuronate); AglM; UDP-glucose dehydrogenase; Ugd (needs or is activated by NADH)

Identifier: PWY-7346
